Organism: Mus musculus

Ligands in cell-cell communication lists:
- Calm1 (Calmodulin-1): listed by Cain 2020, CellTalkDB, NicheNet v1, OmniPath ligrecextra; stimulation; PMID 14597710, 1519061, 6934518, 7947686, 23456740, 156362, 1737757, 6893940
- Calm2 (Calmodulin-2): listed by Cain 2020, CellTalkDB, NicheNet v1; PMID 1737757, 14597710
- Calm3 (Calmodulin-3): listed by Cain 2020, CellTalkDB; PMID 14597710
- Arf1 (ADP-ribosylation factor 1): listed by NicheNet v1; predicted
- Calr (Calreticulin): listed by NicheNet v1; predicted
- Gstp2 (Glutathione S-transferase P 2): listed by NicheNet v1; predicted

Receptor: Mylk
Protein name: Myosin light chain kinase, smooth muscle